Ykt6, YKT6 ortholog (S. cerevisiae) (Drosophila melanogaster)

Lipid-related gene in the LIPID MAPS Proteome Database (LMP009005). Gene ID 31706. UniProt Q9W3M8.

Synonyms: CG1515; Dmel\CG1515; l(1)G0155; YKT6; Ykt6p
Map Location: 7C3-7C3